MNXR207275: reaction in the MetaNetX namespace

Reaction: hydrogencarbonate (MNXM1094693) [side 1] + prostaglandin C1 (MNXM1108268) [side 2] + S-Glutathionyl-Ethacrynic-Acid (MNXM1372797) [side 1] = hydrogencarbonate (MNXM1094693) [side 2] + prostaglandin C1 (MNXM1108268) [side 1] + S-Glutathionyl-Ethacrynic-Acid (MNXM1372797) [side 2]
Mass and charge balanced. Transport between compartments.
Compounds:
- hydrogencarbonate (MNXM1094693; chebi:17544), CHO3, charge -1, SMILES [H]OC(=O)[O-]
- prostaglandin C1 (MNXM1108268; chebi:57399), C20H31O4, charge -1, SMILES CCCCC[C@H](O)/C=C/C1=CCC(=O)[C@@H]1CCCCCCC(=O)[O-]
- S-Glutathionyl-Ethacrynic-Acid (MNXM1372797; vmhM:HC02201), C23H25Cl2N3O9S, charge -1, SMILES C=C(CC)C(=O)C1=C(Cl)C(Cl)=C(OCC(=O)SC[C@H](N=C([O-])CCC(N)C([O])=O)C(O)=NCC(=O)O)C=C1

The same reaction in each source database:
- VMH r2271: Bicarbonate [cytosol] + S-Glutathionyl-Ethacrynic-Acid [cytosol] + prostaglandin C1(1-) [extracellular] => Bicarbonate [extracellular] + S-Glutathionyl-Ethacrynic-Acid [extracellular] + prostaglandin C1(1-) [cytosol]
